MNXR109546: R05398

Reaction: 1-chloro-2,2-bis(4'-chlorophenyl)ethylene + 2 e(-) = 1-chloro-2,2-bis(4-chlorophenyl)ethane
Not balanced or not checked.
Compounds:
- 1-chloro-2,2-bis(4'-chlorophenyl)ethylene (MNXM3781; chebi:27454), C14H9Cl3, charge 0, SMILES ClC=C(C1=CC=C(Cl)C=C1)C1=CC=C(Cl)C=C1
- e(-) (MNXM861; chebi:10545)
- 1-chloro-2,2-bis(4-chlorophenyl)ethane (MNXM4230; chebi:28555), C14H11Cl3, charge 0, SMILES ClCC(C1=CC=C(Cl)C=C1)C1=CC=C(Cl)C=C1
EC numbers: 1.3.-.-

The same reaction in each source database:
- KEGG R05398: 1-Chloro-2,2-bis(4'-chlorophenyl)ethylene + 2 H+ + 2 e- <=> 1-Chloro-2,2-bis(4'-chlorophenyl)ethane
- ModelSEED rxn06911 (R05398): 2 H+ + DDMU + 2 e- = DDMS
